# Collagenase 3 (gene MMP13, UniProt P45452, HMDBP02183, locus 11q22.3); also called MMP-13, Matrix metalloproteinase-13

Organism: Homo sapiens
EC: 3.4.24.-
Location: Secreted; extracellular space; extracellular matrix (Probable)
General function: Involved in calcium ion binding
Specific function: Degrades collagen type I. Does not act on gelatin or casein. Could have a role in tumoral process
Domains: Hemopexin (PF00045), Peptidase_M10 (PF00413), PG_binding_1 (PF01471)

## Associated metabolites
Calcium; Marimastat (PMID 10852638, 10669951)

## Gene Ontology
Component: extracellular matrix; extracellular region part
Function: peptidase activity, acting on l-amino acid peptides; peptidase activity; metallopeptidase activity; endopeptidase activity; metalloendopeptidase activity; ion binding; cation binding; metal ion binding; binding; catalytic activity; hydrolase activity; transition metal ion binding; zinc ion binding; calcium ion binding
Process: macromolecule metabolic process; metabolic process; proteolysis; protein metabolic process

## References
PMID 15489334, PMID 19615667, PMID 8207000, PMID 9562863, PMID 8969305, PMID 16167086